Organism: Homo sapiens

Regulation collected from pathway and interaction resources:
1. AR (Androgen receptor) regulates transcription of [this gene product] [HTRIdb; PMID 20610535]
2. Binding partners, no direction known: CREB3 [KEGG]; NR4A1 [KEGG]; NR5A1 [KEGG]; PBX1 [KEGG]; SF1 [KEGG]; SP1 [KEGG]; TAS1R3 [KEGG]

Intercellular roles and location: intracellular, plasma membrane, transmembrane

Target: NCEH1
Identifier: Q6PIU2
Protein name: Neutral cholesterol ester hydrolase 1